1-gamma-linolenoyl-2-acyl-glycerolipids (cpd36453) in ModelSEED biochemistry

formula C22H34O5R2, charge 0; SMILES *OC[C@@H](COC(=O)CCCC/C=C\C/C=C\C/C=C\CCCCC)OC(*)=O

Synonyms: 1-[(6Z,9Z,12Z)-octadec-6,9,12-trienoyl]-2-acylglycerolipid; 1-[(6Z,9Z,12Z)-octadec-6,9,12-trienoyl]-2-acylglycerolipids; 1-gamma-linolenoyl 2-acylglycerolipids; a 1-[(6Z,9Z,12Z)-octadectrienoyl]-2-acyl-glycerolipid; a 1-gamma-linolenoyl 2-acyl-[glycerolipid]

MetaCyc 1-gamma-linolenoyl-2-acyl-glycerolipids; ChEBI 87017

Formed in:
- O2 + 2 H+ + 2 Reduced-ferredoxins + 1-Linoleoyl-2-acyl-glycerolipids <=> 2 H2O + 2 Oxidized-ferredoxins + 1-gamma-linolenoyl-2-acyl-glycerolipids (rxn44488)
- O2 + 2 H+ + 1-Linoleoyl-2-acyl-glycerolipids + 2 reduced [2Fe-2S]-[ferredoxin] <=> 2 H2O + 1-gamma-linolenoyl-2-acyl-glycerolipids + 2 oxidized [2Fe-2S]-[ferredoxin] (rxn52346)
Consumed in:
- O2 + 2 H+ + 2 Reduced-ferredoxins + 1-gamma-linolenoyl-2-acyl-glycerolipids <=> 2 H2O + 2 Oxidized-ferredoxins + 1-stearidonoyl-2-acyl-glycerolipids (rxn48326)
- O2 + 2 H+ + 1-gamma-linolenoyl-2-acyl-glycerolipids + 2 reduced [2Fe-2S]-[ferredoxin] <=> 2 H2O + 1-stearidonoyl-2-acyl-glycerolipids + 2 oxidized [2Fe-2S]-[ferredoxin] (rxn52348)